Proteasomal dysfunction leads to Accumulation of misfolded proteins
Key event relationship 3044, AOP-Wiki
Upstream event: Proteasomal dysfunction
Downstream event: Accumulation of misfolded proteins

Part of:
- Calcium overload in dopaminergic neurons of the substantia nigra leading to parkinsonian motor deficits (AOP 464)